Organism: Saccharomyces cerevisiae S288C
EC: 1.5.3.17

## Function
Involved in the production of beta-alanine, a precursor of pantothenic acid. Multicopy suppressor of fenpropimorph resistance.

## Reactions catalysed
Spermine + Water + Oxygen => Hydrogen peroxide + 3-Aminopropanal + Spermidine

Enzyme or complex: Polyamine oxidase  (FMS1, UniProt P50264)